Organism: Streptococcus uberis (strain ATCC BAA-854 / 0140J)

Sub-pathway: acetyl-CoA from acetate
Step 1 of 2: Acetate kinase, gene ackA (SUB0126), UniProt B9DT06, EC 2.7.2.1
  acetate + ATP = acetyl phosphate + ADP [RHEA:11352]
  Cofactors: Mg(2+), Mn(2+)
  Location: Cytoplasm
  Evidence for the pathway: by sequence model

Pathway: acetyl-CoA biosynthesis (metabolic intermediate biosynthesis) in Streptococcus uberis (strain ATCC BAA-854 / 0140J).
